# L-amino-acid oxidase (Amine oxidase, si:dkey-40g16.6, UniProt F1QRA1)

Organism: not recorded
EC: 1.4.3.-

## Reactions catalysed
L-Phenylalanine + Water + Oxygen => Phenylpyruvic acid + Ammonia + Hydrogen peroxide
L-Tyrosine + Water + Oxygen => 4-Hydroxyphenylpyruvic acid + Ammonia + Hydrogen peroxide